Reaction: fagopyritol A2 [side 1] = fagopyritol A2 [side 2]
Mass and charge balanced. Transport between compartments.
Compounds:
- fagopyritol A2 (MNXM727039; metacycM:CPD-8256), C18H32O16, charge 0, SMILES OC[C@H]1O[C@H](OC[C@H]2O[C@H](O[C@H]3[C@H](O)[C@@H](O)[C@@H](O)[C@H](O)[C@@H]3O)[C@H](O)[C@@H](O)[C@H]2O)[C@H](O)[C@@H](O)[C@H]1O

The same reaction in each source database:
- ModelSEED: O-alpha-D-galactopyranosyl-(1->6)-O-alpha-D-galactopyranosyl-(1->3)-1D-chiro-inositol [outside] = O-alpha-D-galactopyranosyl-(1->6)-O-alpha-D-galactopyranosyl-(1->3)-1D-chiro-inositol [inside]

Names: TRANS-RXNAVI-26433.ce.brachyexp.CPD-8256_CPD-8256

Source identifiers: ModelSEED rxn29430
MetaNetX MNXR178762
